Activation, Macrophages
Key event 1198, AOP-Wiki

Level of organisation: Cellular
Cell type: macrophage
Component: process macrophage activation (GO:0042116), action decreased
Upstream events: Infiltration, Inflammatory cells
Downstream events: Foam cell formation

Part of:
- Estrogen receptor activation leading to breast cancer (AOP 200, as key event)
- Activation of reactive oxygen species leading the atherosclerosis (AOP 462, as key event)
- AOPs of amorphous silica nanoparticles: ROS-mediated oxidative stress increased respiratory dysfunction and diseases. (AOP 481, as key event)